Protein ubiquitination in Mycosarcoma maydis (Corn smut fungus) (Ustilago maydis)

Class: Protein modification

Member: E3 ubiquitin-protein ligase BRE1, gene BRE1, UniProt Q4P3X7, EC 2.3.2.27
  S-ubiquitinyl-[E2 ubiquitin-conjugating enzyme]-L-cysteine + [acceptor protein]-L-lysine = [E2 ubiquitin-conjugating enzyme]-L-cysteine + N(6)-ubiquitinyl-[acceptor protein]-L-lysine.
  Location: Nucleus
Member: Peptidyl-prolyl cis-trans isomerase-like 2, gene CYP8, UniProt Q4P555, EC 2.3.2.27, 5.2.1.8
  [protein]-peptidylproline (omega=180) = [protein]-peptidylproline (omega=0) [RHEA:16237]
  S-ubiquitinyl-[E2 ubiquitin-conjugating enzyme]-L-cysteine + [acceptor protein]-L-lysine = [E2 ubiquitin-conjugating enzyme]-L-cysteine + N(6)-ubiquitinyl-[acceptor protein]-L-lysine.
  Location: Nucleus
  Function: May catalyze the cis-trans isomerization of proline imidic peptide bonds in oligopeptides thereby assisting the folding of proteins. May also function as a chaperone, playing a role in intracellular transport of proteins. May also have a protein ubiquitin ligase activity acting as an E3 ubiquitin protein ligase or as a ubiquitin-ubiquitin ligase promoting elongation of ubiquitin chains on proteins.
  Evidence for the pathway: by similarity
Member: DNA-dependent ATPase/E3 ubiquitin-protein ligase RAD5, gene RAD5, UniProt Q4PGG5, EC 2.3.2.27, 3.6.4.-
  S-ubiquitinyl-[E2 ubiquitin-conjugating enzyme]-L-cysteine + [acceptor protein]-L-lysine = [E2 ubiquitin-conjugating enzyme]-L-cysteine + N(6)-ubiquitinyl-[acceptor protein]-L-lysine.
  ATP + H2O => ADP + phosphate + H(+) [RHEA:13065]
  Cofactors: Mg(2+), Mn(2+), Ca(2+)
  Location: Nucleus. Chromosome
  Function: Promotes two parallel branches of the DNA damage tolerance (DDT) pathway (also known as the post-replication repair (PRR) pathway) that bypass replication-blocking lesions without removing them; the translesion DNA synthesis (TLS) branch and the template-switching (TS) branch.
  Evidence for the pathway: by similarity
Member: Ubiquitin-conjugating enzyme E2 2, gene UBC2, UniProt Q4PFA5, EC 2.3.2.23
  S-ubiquitinyl-[E1 ubiquitin-activating enzyme]-L-cysteine + [E2 ubiquitin-conjugating enzyme]-L-cysteine = [E1 ubiquitin-activating enzyme]-L-cysteine + S-ubiquitinyl-[E2 ubiquitin-conjugating enzyme]-L-cysteine.
  Location: Cytoplasm. Nucleus
  Function: E2 ubiquitin-conjugating enzyme that accepts ubiquitin from the ubiquitin-activating enzyme E1 and transfers it to a E3 ubiquitin-protein ligase. Plays a role in transcription regulation by catalyzing the monoubiquitination of histone H2B to form H2BK123ub1. H2BK123ub1 gives a specific tag for epigenetic transcriptional activation and is also a prerequisite for H3K4me and H3K79me formation. Together with the E3 enzyme RAD18, monoubiquitinates PCNA to promote two parallel branches of the DNA damage tolerance (DDT) pathway (also known as the post-replication repair (PRR) pathway) that bypasses replication-blocking lesions without removing them; PCNA monoubiquitination promotes the translesion synthesis (TLS) pathway and leads to the recruitment of translesion polymerases for lesion bypass, whereas further PCNA polyubiquitination promotes template-switching (TS) to the newly synthesized sister chromatid for synthesis past the lesion. Also involved in the N-end rule-dependent protein degradation and in sporulation. Also involved in the N-end rule-dependent protein degradation and in sporulation (By similarity).
  Evidence for the pathway: by sequence model
